TMEM132A: pathway-derived functional interactions
Reactome functional interaction network. Organism: Homo sapiens.

TMEM132A acts on and is acted on by [activation, catalysis, same complex, shared input] FAM20C.
TMEM132A is acted on by [activation] FAM20A.